# Znrf3
Organism: Mus musculus
Protein name: E3 ubiquitin-protein ligase ZNRF3

Ligands in cell-cell communication lists:
Rspo1 (R-spondin-1): listed by Baccin 2020, Cain 2020, CellTalkDB, ConnectomeDB2025, LIANA mouse consensus, Skelly 2018; secreted ligand; curators' verdict: not expressed; PMID 28467820, 29405118, 24349440
Rspo2 (R-spondin-2): listed by CellTalkDB, ConnectomeDB2025, LIANA mouse consensus; PMID 26123262, 29769720
B1ASC1: listed by OmniPath ligrecextra; inhibition; PMID 22575959, 24165923, 24349440, 23151663, 29405118, 29752411, 24050775, 25504990
Rspo3 (R-spondin-3): listed by LIANA mouse consensus
Rspo4 (R-spondin-4): listed by LIANA mouse consensus